Regulator: LAMC1 (laminin subunit gamma 1)
Species: Homo sapiens
Database: CollecTRI2
Regulator class: candidate transcription cofactor
Content: signed links from curated resources and from text mining of abstracts (ExTRI2); counts in brackets are statements of an increase or a decrease

Activated targets (4):
- GRIK4 (glutamate ionotropic receptor kainate type subunit 4): ExTRI2; PMID 19114596
- NID1 (nidogen 1): ExTRI2; PMID 21084308
- TRPC1 (transient receptor potential cation channel subfamily C member 1): ExTRI2; PMID 30273664
- TYR (tyrosinase): ExTRI2; PMID 30273664

Repressed targets (1):
- SNAI2 (snail family transcriptional repressor 2): ExTRI2; PMID 17690109

Targets with no sign in the literature, given a positive sign by the database's default rules (1):
- DAG1 (dystroglycan 1): ExTRI2; PMID 29853630
